Curated lipid reactions of one Capsicum annuum enzyme (SwissLipids):

- all-trans-beta-carotene + 2 H(+) + O2 + 2 reduced [2Fe-2S]-[ferredoxin] => beta-cryptoxanthin + H2O + 2 oxidized [2Fe-2S]-[ferredoxin] [RHEA:30324]
- beta-cryptoxanthin + 2 H(+) + O2 + 2 reduced [2Fe-2S]-[ferredoxin] => H2O + 2 oxidized [2Fe-2S]-[ferredoxin] + zeaxanthin [RHEA:30328]

Together, these records describe CA2 (Beta-carotene hydroxylase 2, chloroplastic, O49814), Capsicum annuum.